Curated chemical-gene interactions, Comparative Toxicogenomics Database
Organism: Homo sapiens

The compound results in decreased expression of protein:
- GSTA1, GSTM1 (PMID 7986210)

Compound: 3-methylpyridine (MeSH C053603)
